Candidate Homo sapiens genes, from OCR of the figure and alias matching: IL10, TSLP, STAT4, CD80, CD40, CD86
Candidate Mus musculus genes, from OCR of the figure and alias matching: Il10, Tslp, Stat4, Cd80, Cd40, Cd86

Caption: Major mechanisms of immune modulation by tolerogenic DCs. DCs modulate the immune system by promoting Treg cell generation through various mechanisms. Upon stimulation, DCs are able to increase production of various cytokines and inflammatory mediators such as IL-10, RA, vitamin D, TGF-β, IL-2, IL-10, TSLP, TNF-α and down-regulate expression of inflammatory cytokines such as IL-12p70. DCs, by down-regulating co-stimulation and antigen presentation, can favor induction of Treg cells. Various signaling pathways program DCs to induce tolerogenic responses. Activation of β-catenin signaling pathway promotes induction of anti-inflammatory factors such as vitamin A and is important for promoting Treg cell induction and limiting inflammatory responses. TSLPR signaling inhibits activation of STAT4 and IRF-8, factors critical for production of the Th1 polarizing factor IL-12. Triggering of DCs through TLR2-6 leads to Erk activation which mediates induction of RALDH and conversion of retinal to RA. TLR9 ligation can drive induction of IDO in DCs limiting IL-6 production and differentiation of Th17 cells while inducing differentiation of Treg cells
Paper: Functional crosstalk between dendritic cells and Foxp3+ regulatory T cells in the maintenance of immune tolerance. Mara Kornete, et al. Front Immunol. 2012;3:165. PMC3381230, F2
Pathway figure: Major mechanisms of immune modulation by tolerogenic DCs
